CLCNKB (Homo sapiens): relations recorded in Comparative Toxicogenomics Database

CLCNKB is affected by (+)-catechin [PMID 24763279]; Aflatoxin B2 alpha [PMID 30157460]; N,N,N',N'-tetrakis(2-pyridylmethyl)ethylenediamine [PMID 12756304]; Resveratrol [PMID 23557933]; benzo[a]pyrene [PMID 27901495]; benzo[e]pyrene [PMID 30157460]; entinostat [PMID 27188386]; methapyrilene [PMID 30157460]; nickel atom [PMID 25583101]; rotenone [PMID 29955902]; sodium arsenite [PMID 28589171]; valproic acid [PMID 29154799]; zinc sulfate [PMID 12756304]; zoledronic acid [PMID 24714768].